A mathematical model

Component environment
  values: protocol = 0
Component b1_AR_Gs_parameters
  values: L_totmax = 1 uM, sum_b1_AR = 0.0132 uM, Gs_tot = 3.83 uM, Kl = 0.285 uM, Kr = 0.062 uM, Kc = 33 uM, k_bar_kp = 0.0011 per sec, k_bar_km = 0.0022 per sec, k_p_kap = 0.0036 per uM per sec, k_p_kam = 0.0022 per sec, k_g_act = 16 per sec, k_hyd = 0.8 per sec, k_reassoc = 1210 per uM per sec
Component cAMP_parameters
  values: AC_tot = 0.0497 uM, ATP = 5000 uM, PDE_tot = 0.039 uM, IBMX_tot = 1 uM, Fsk_tot = 0 uM, k_ac_basal = 0.2 per sec, k_ac_gsa = 8.5 per sec, k_ac_fsk = 0 per sec, k_pde = 5 per sec, Km_basal = 1030 uM, Km_gsa = 315 uM, Km_fsk = 860 uM, Km_pde = 1.3 uM, K_gsa = 0.4 uM, K_fsk = 44 uM, Ki_ibmx = 30 uM
Component PKA_parameters
  values: PKAI_tot = 0.59 uM, PKAII_tot = 0.025 uM, PKI_tot = 0.18 uM, K_a = 9.14 uM, K_b = 1.64 uM, K_d = 4.375 uM, Ki_pki = 0.0002 uM
Component PLB_parameters
  values: PLB_tot = 106 uM, PP1_tot = 0.89 uM, Inhib1_tot = 0.3 uM, k_pka_plb = 54 per sec, Km_pka_plb = 21 uM, k_pp1_plb = 8.5 per sec, Km_pp1_plb = 7 uM, k_pka_i1 = 60 per sec, Km_pka_i1 = 1 uM, Vmax_pp2a_i1 = 14 uM per sec, Km_pp2a_i1 = 1 uM, Ki_inhib1 = 0.001 uM
Component LCC_parameters
  values: epsilon = 10, LCC_tot = 0.025 uM, PP1_lcc_tot = 0.025 uM, PP2A_lcc_tot = 0.025 uM, k_pka_lcc = 54 per sec, Km_pka_lcc = 21 uM, k_pp1_lcc = 8.52 per sec, Km_pp1_lcc = 3 uM, k_pp2a_lcc = 10.1 per sec, Km_pp2a_lcc = 3 uM
Component EC_Coupling_Parameters
  values: V_myo = 2.08e-05 uL, V_nsr = 9.88e-07 uL, V_jsr = 9.3e-08 uL, A_Cap = 0.0001534 cm2, Temp = 310 kelvin, Na_ext = 140 mM, K_ext = 5.4 mM, Ca_ext = 1.8 mM, G_Na = 8 mS per uF, G_to = 0.35 mS per uF, G_ss = 0.07 mS per uF, G_Ki_bar = 0.24 mS per uF, G_Kp = 0.008 mS per uF, f = 300 per sec, g = 2000 per sec, gamma_o = 5187.5 per mM per sec, omega = 10 per sec, p_Ca = 1.7469e-08 cm per sec, p_K = 3.234e-11 cm per sec, N_lcc = 300000, I_Ca05 = -0.458 uA per uF, k_NaCa = 1483 uA per uF, Km_Na = 87.5 mM, Km_Ca = 1.38 mM, k_sat = 0.1, eta = 0.35, I_bar_NaK = 1.1 uA per uF, Km_Nai = 10 mM, Km_Ko = 1.5 mM, I_bar_PCa = 1.15 uA per uF, Km_PCa = 0.0005 mM, G_CaB = 0.0028 uA per uF, G_NaB = 0.00118 uA per uF, Pns = 0, Km_NS = 0.0012 mM, I_up_bar = 4.7 mM per sec, Km_up0 = 0.0003 mM, NSR_bar = 15 mM, tau_on = 0.002 second, tau_off = 0.002 second, G_max_rel = 60000 mM per sec, d_Cai_th = 0.00018 mM, Km_rel = 0.0008 mM, CSQN_th = 8.75 mM, CSQN_bar = 15 mM, Km_CSQN = 0.8 mM, tau_tr = 0.00057 second, TRPN_bar = 0.07 mM, CMDN_bar = 0.05 mM, INDO_bar = 0.07 mM, Km_TRPN = 0.0005128 mM, Km_CMDN = 0.00238 mM, Km_INDO = 0.000844 mM
Component b1_AR_module
  values: b1_AR_tot = 0.01205 uM, b1_AR_d = 0 uM, b1_AR_p = 0.001154 uM, Gs_agtp_tot = 0.02505 uM, Gs_agdp = 0.0006446 uM, Gs_bg = 0.02569 uM
  LR = L * R / Kl
  LRG = LR * Gs / Kr
  RG = R * Gs / Kc
  BARK_DESENS = k_bar_kp * (LR + LRG)
  BARK_RESENS = k_bar_km * b1_AR_d
  PKA_DESENS = k_p_kap * PKAC_I * b1_AR_tot
  PKA_RESENS = k_p_kam * b1_AR_p
  G_ACT = k_g_act * (RG + LRG)
  HYD = k_hyd * Gs_agtp_tot
  REASSOC = k_reassoc * Gs_agdp * Gs_bg / 1
  L = L_totmax - LR - LRG
  R = b1_AR_tot - LR - LRG - RG
  Gs = Gs_tot - LRG - RG
  d(b1_AR_tot)/dtime = BARK_RESENS - BARK_DESENS + PKA_RESENS - PKA_DESENS
  d(b1_AR_d)/dtime = BARK_DESENS - BARK_RESENS
  d(b1_AR_p)/dtime = PKA_DESENS - PKA_RESENS
  d(Gs_agtp_tot)/dtime = G_ACT - HYD
  d(Gs_agdp)/dtime = HYD - REASSOC * 1
  d(Gs_bg)/dtime = G_ACT - REASSOC * 1
Component cAMP_module
  values: cAMP_tot = 0.8453 uM
  Gsa_GTP_AC = Gsa_GTP * AC / K_gsa
  Fsk_AC = Fsk * AC / K_fsk
  AC_ACT_BASAL = k_ac_basal * AC * ATP / (Km_basal + ATP)
  AC_ACT_GSA = k_ac_gsa * Gsa_GTP_AC * ATP / (Km_gsa + ATP)
  AC_ACT_FSK = k_ac_fsk * Fsk_AC * ATP / (Km_fsk + ATP)
  PDE_ACT = k_pde * PDE * cAMP / (Km_pde + cAMP)
  PDE_IBMX = PDE * IBMX / Ki_ibmx
  Gsa_GTP = Gs_agtp_tot - Gsa_GTP_AC
  Fsk = Fsk_tot - Fsk_AC
  AC = AC_tot - Gsa_GTP_AC
  PDE = PDE_tot - PDE_IBMX
  IBMX = IBMX_tot - PDE_IBMX
  d(cAMP_tot)/dtime = AC_ACT_BASAL + AC_ACT_GSA - PDE_ACT + AC_ACT_FSK
Component PKA_module
  values: zed = 0, zed1 = 0
  PKI = PKI_tot * Ki_pki / (Ki_pki + PKAC_I + PKAC_II)
  A2RC_I = PKAC_I / K_d * PKAC_I * (1 + PKI / Ki_pki)
  A2R_I = PKAC_I * (1 + PKI / Ki_pki)
  A2RC_II = PKAC_II / K_d * PKAC_II * (1 + PKI / Ki_pki)
  A2R_II = PKAC_II * (1 + PKI / Ki_pki)
  ARC_I = K_a / cAMP * A2RC_I
  ARC_II = K_a / cAMP * A2RC_II
  PKA_temp = K_a * K_b / K_d + K_a * cAMP / K_d + cAMP^2 / K_d
  cAMP = cAMP_tot - (ARC_I + 2 * A2RC_I + 2 * A2R_I) - (ARC_II + 2 * A2RC_II + 2 * A2R_II)
  zed = 2 * PKAI_tot * cAMP^2 - PKAC_I * (1 + PKI / Ki_pki) * (PKA_temp * PKAC_I + cAMP^2)
  zed1 = 2 * PKAII_tot * cAMP^2 - PKAC_II * (1 + PKI / Ki_pki) * (PKA_temp * PKAC_II + cAMP^2)
Component PLB_module
  values: PLB_p = 4.105 uM, Inhib1p_tot = 0.0526 uM
  PLB = PLB_tot - PLB_p
  PLB_PHOSPH = k_pka_plb * PKAC_I * PLB / (Km_pka_plb + PLB)
  PLB_DEPHOSPH = k_pp1_plb * PP1 * PLB_p / (Km_pp1_plb + PLB_p)
  Inhib1 = Inhib1_tot - Inhib1p_tot
  Inhib1p_PP1 = Inhib1p * PP1 / Ki_inhib1
  Inhib1_PHOSPH = k_pka_i1 * PKAC_I * Inhib1 / (Km_pka_i1 + Inhib1)
  Inhib1_DEPHOSPH = Vmax_pp2a_i1 * Inhib1p_tot / (Km_pp2a_i1 + Inhib1p_tot)
  d(PLB_p)/dtime = PLB_PHOSPH - PLB_DEPHOSPH
  d(Inhib1p_tot)/dtime = Inhib1_PHOSPH - Inhib1_DEPHOSPH
  Inhib1p = Inhib1p_tot - Inhib1p_PP1
  PP1 = PP1_tot - Inhib1p_PP1
  frac_PLB_p = PLB_p / PLB_tot
  frac_PLB = PLB / PLB_tot
  frac_PLB_o = 0.9613
Component LCC_module
  values: LCCa_p = 0.005103 uM, LCCb_p = 0.005841 uM
  LCCa = LCC_tot - LCCa_p
  LCCa_PHOSPH = epsilon * k_pka_lcc * PKAC_II * LCCa / (Km_pka_lcc + epsilon * LCCa)
  LCCa_DEPHOSPH = epsilon * k_pp2a_lcc * PP2A_lcc_tot * LCCa_p / (Km_pp2a_lcc + epsilon * LCCa_p)
  LCCb = LCC_tot - LCCb_p
  LCCb_PHOSPH = epsilon * k_pka_lcc * PKAC_II * LCCb / (Km_pka_lcc + epsilon * LCCb)
  LCCb_DEPHOSPH = epsilon * k_pp1_lcc * PP1_lcc_tot * LCCb_p / (Km_pp1_lcc + epsilon * LCCb_p)
  d(LCCa_p)/dtime = LCCa_PHOSPH - LCCa_DEPHOSPH
  d(LCCb_p)/dtime = LCCb_PHOSPH - LCCb_DEPHOSPH
  frac_LCCa_p = LCCa_p / LCC_tot
  frac_LCCa_po = 0.2041
  frac_LCCb_p = LCCb_p / LCC_tot
  frac_LCCb_po = 0.2336
Component Nernst_Potentials
  values: R = 8314 joules per mole kelvin, Frdy = 96485 coulombs per mole, z_Na = 1, z_K = 1, z_Ca = 2
  FoRT = Frdy / R / Temp
  E_Na = 1 / (FoRT * z_Na) * ln(Na_ext / Na_i)
  E_K = 1 / (FoRT * z_K) * ln(K_ext / K_i)
  E_Ca = 1 / (FoRT * z_Ca) * ln(Ca_ext / Ca_i)
  E_Cl = -40
Component Fast_Na_Current
  values: m = 0.0014, h = 0.99, j = 0.99
  am = 0.32 * (V_m + 47.13) / (1 - exp((-0.1) * (V_m + 47.13)))
  bm = 0.08 * exp((-V_m) / 11)
  ah = {0 if V_m >= -40; otherwise 0.135 * exp((80 + V_m) / (-6.8))}
  aj = {0 if V_m >= -40; otherwise ((-127140) * exp(0.2444 * V_m) - 3.474e-05 * exp((-0.04391) * V_m)) * (V_m + 37.78) / (1 + exp(0.311 * (V_m + 79.23)))}
  bh = {1 / (0.13 * (1 + exp((-(V_m + 10.66)) / 11.1))) if V_m >= -40; otherwise 3.56 * exp(0.079 * V_m) + 310000 * exp(0.35 * V_m)}
  bj = {0.3 * exp((-2.575e-07) * V_m) / (1 + exp((-0.1) * (V_m + 32))) if V_m >= -40; otherwise 0.1212 * exp((-0.01052) * V_m) / (1 + exp((-0.1378) * (V_m + 40.14)))}
  d(m)/dtime = 1000 * (am * (1 - m) - bm * m)
  d(h)/dtime = 1000 * (ah * (1 - h) - bh * h)
  d(j)/dtime = 1000 * (aj * (1 - j) - bj * j)
  I_Na = G_Na * m^3 * h * j * (V_m - E_Na)
Component L_Type_Calcium_Current
  values: v = 0, w = 0, x = 0.13, y = 0.96, z = 0.92
  a_lcc = 400 * exp((V_m + 2) / 10)
  b_lcc = 50 * exp((-1) * (V_m + 2) / 13)
  f_lcc = f * (0.375 * frac_LCCa_p / frac_LCCa_po + 0.625)
  y_lcc_inf = 1 / (1 + exp((V_m + 55) / 7.5)) + 0.1 / (1 + exp((-V_m + 21) / 6))
  tau_y_lcc = 0.02 + 0.3 / (1 + exp((V_m + 30) / 9.5))
  gamma = gamma_o * Ca_i
  v_gamma = gamma * ((1 - v)^4 + 2 * v * (1 - v)^3 + 4 * v^2 * (1 - v)^2 + 8 * v^3 * (1 - v) + 16 * v^4 * (1 - f_lcc / g))
  v_omega = omega * ((1 - w)^4 + 0.5 * w * (1 - w)^3 + 0.25 * w^2 * (1 - w)^2 + 0.125 * w^3 * (1 - w) + 0.0625 * w^4)
  d(v)/dtime = a_lcc * (1 - v) - b_lcc * v
  d(w)/dtime = 2 * a_lcc * (1 - w) - b_lcc / 2 * w
  d(x)/dtime = f_lcc * (1 - x) - g * x
  d(y)/dtime = (y_lcc_inf - y) / tau_y_lcc
  d(z)/dtime = v_omega * (1 - z) - v_gamma * z
  i_bar_Ca = p_Ca * 4 * V_m * Frdy * FoRT * (0.001 * exp(2 * V_m * FoRT) - 0.341 * Ca_ext) / (exp(2 * V_m * FoRT) - 1)
  i_bar_K = p_K * V_m * Frdy * FoRT * (K_i * exp(V_m * FoRT) - K_ext) / (exp(V_m * FoRT) - 1)
  f_avail = 0.5 * (0.4 * frac_LCCb_p / frac_LCCb_po + 0.6)
  I_Ca = i_bar_Ca * N_lcc * f_avail * v^4 * x * y * z
  I_CaK = i_bar_K / (1 + I_Ca / I_Ca05) * N_lcc * f_avail * v^4 * x * y * z
  I_Ca_tot = I_Ca + I_CaK
Component Transient_Outward_K_Current
  values: r_to = 0.0014, s_to = 1, ss_to = 0.613
  r_toss = 1 / (1 + exp((V_m + 10.6) / (-11.42)))
  s_toss = 1 / (1 + exp((V_m + 43.5) / 6.8841))
  tau_r_to = 1 / (45.16 * exp(0.03577 * (V_m + 50)) + 98.9 * exp((-0.1) * (V_m + 38)))
  tau_s_to = 0.35 * exp((-1) * ((V_m + 70) / 15)^2) + 0.035
  tau_ss_to = 3.7 * exp((-1) * ((V_m + 70) / 30)^2) + 0.035
  d(r_to)/dtime = (r_toss - r_to) / tau_r_to
  d(s_to)/dtime = (s_toss - s_to) / tau_s_to
  d(ss_to)/dtime = (s_toss - ss_to) / tau_ss_to
  I_to = G_to * r_to * (0.886 * s_to + 0.114 * ss_to) * (V_m - E_K)
Component Steady_State_K_Current
  values: r_ss = 0.198, s_ss = 0.43
  r_ss_inf = 1 / (1 + exp((V_m + 11.5) / (-11.82)))
  tau_r_ss = 10 / (45.16 * exp(0.03577 * (V_m + 50)) + 98.9 * exp((-0.1) * (V_m + 38)))
  s_ss_inf = 1 / (1 + exp((V_m + 87.5) / 10.3))
  tau_s_ss = 2.1
  d(r_ss)/dtime = (r_ss_inf - r_ss) / tau_r_ss
  d(s_ss)/dtime = (s_ss_inf - s_ss) / tau_s_ss
  I_ss = G_ss * r_ss * s_ss * (V_m - E_K)
Component Time_Independent_K_Current
  a_Ki = 1.02 / (1 + exp(0.2385 * (V_m - E_K - 59.215)))
  b_Ki = (0.49124 * exp(0.08032 * (V_m + 5.476 - E_K)) + exp(0.06175 * (V_m - E_K - 594.31))) / (1 + exp((-0.5143) * (V_m - E_K + 4.753)))
  Ki_ss = a_Ki / (a_Ki + b_Ki)
  I_Ki = G_Ki_bar * sqrt(K_ext / 5.4) * Ki_ss * (V_m - E_K)
Component Plateau_K_Current
  Kp = 1 / (1 + exp((7.488 - V_m) / 5.98))
  I_Kp = G_Kp * Kp * (V_m - E_K)
Component Na_Ca_Exchanger_Current
  s4 = exp(eta * V_m * FoRT) * Na_i^3 * Ca_ext
  s5 = exp((eta - 1) * V_m * FoRT) * Na_ext^3 * Ca_i
  I_NCX = k_NaCa / ((Km_Na^3 + Na_ext^3) * (Km_Ca + Ca_ext) * (1 + k_sat * exp((eta - 1) * V_m * FoRT))) * (s4 - s5)
Component Na_K_Pump_Current
  sigma = (exp(Na_ext / 67.3) - 1) / 7
  f_NaK = 1 / (1 + 0.1245 * exp((-0.1) * V_m * FoRT) + 0.0365 * sigma * exp((-V_m) * FoRT))
  I_NaK = I_bar_NaK * f_NaK / (1 + (Km_Nai / Na_i)^1.5) * K_ext / (K_ext + Km_Ko)
Component Sarcolemmal_Ca_Pump_Current
  I_PCa = I_bar_PCa * Ca_i / (Km_PCa + Ca_i)
Component Ca_Background_Current
  I_CaB = G_CaB * (V_m - E_Ca)
Component Na_Background_Current
  I_NaB = G_NaB * (V_m - E_Na)
Component Total_Membrane_Currents
  I_Na_tot = I_Na + I_NaB + 3 * I_NCX + 3 * I_NaK
  I_K_tot = I_to + I_ss + I_Ki + I_Kp - 2 * I_NaK + I_CaK
  I_Ca_tot = I_Ca + I_CaB + I_PCa - 2 * I_NCX
Component Calcium_Induced_Calcium_Release
  t_rel = trel + 0.002
  ryr_on = 1 - exp((-t_rel) / tau_on)
  ryr_off = exp((-t_rel) / tau_off)
  g_rel = G_max_rel / (1 + exp((I_Ca_tot + 5) / 0.9))
  I_rel = g_rel * ryr_on * ryr_off * (Ca_jsr - Ca_i)
Component Other_SR_Fluxes_and_Concentrations
  values: Ca_nsr = 1.92 mM, Ca_jsr = 1.92 mM
  Km_up = Km_up0 * (1 + 2 * frac_PLB) / (1 + 2 * frac_PLB_o)
  I_up = I_up_bar * Ca_i^2 / (Km_up^2 + Ca_i^2)
  I_leak = I_up_bar * Ca_nsr / NSR_bar
  I_tr = (Ca_nsr - Ca_jsr) / tau_tr
  B_jsr = 1 / (1 + CSQN_bar * Km_CSQN / (Km_CSQN + Ca_jsr)^2)
  d(Ca_nsr)/dtime = I_up - I_leak - I_tr * V_jsr / V_nsr
  d(Ca_jsr)/dtime = B_jsr * (I_tr - I_rel)
  SR_content = 1000 * ((Ca_jsr + Ca_jsr / B_jsr) * V_jsr / V_myo + Ca_nsr * V_nsr / V_myo)
Component Cytoplasmic_Calcium_Buffering
  b_trpn = TRPN_bar * Km_TRPN / (Km_TRPN + Ca_i)^2
  b_cmdn = CMDN_bar * Km_CMDN / (Km_CMDN + Ca_i)^2
  b_indo = INDO_bar * Km_INDO / (Km_INDO + Ca_i)^2
  B_myo = 1 / (1 + b_cmdn + b_trpn + b_trpn + b_indo)
Component Ion_Concentrations_and_Membrane_Potential
  values: Na_i = 16 mM, K_i = 145 mM, Ca_i = 0.000158 mM, V_m = -85.66 mV, trel = 0.9 second, V_hold = -40 mV, V_test = -10 mV, R_clamp = 0.02
  V_clamp = {V_test if time > 59.1 and time < 59.5; otherwise V_hold}
  I_app = {0 if protocol = 0; I_pace if protocol = 1; otherwise (V_clamp - V_m) / 0.02}
  d(Na_i)/dtime = (-1000) * I_Na_tot * A_Cap / (V_myo * z_Na * Frdy)
  d(K_i)/dtime = (-1000) * I_K_tot * A_Cap / (V_myo * z_K * Frdy)
  d(Ca_i)/dtime = (-B_myo) * (1000 * I_Ca_tot * A_Cap / (V_myo * z_Ca * Frdy) + (I_up - I_leak) * V_nsr / V_myo - I_rel * V_jsr / V_myo)
  d(V_m)/dtime = (-1000) * (I_Ca_tot + I_K_tot + I_Na_tot - I_app)
  d(trel)/dtime = {1 - 10000 * trel if (-1000) * (I_Ca_tot + I_K_tot + I_Na_tot - I_app) > 30000; otherwise 1}
Component Pacing
  I_pace = {10 if time >= 0 and time <= 10 and time - 0 - floor((time - 0) / 1) * 1 <= 0.003; otherwise 0}

This is Modelling Beta-adrenergic Control of Cardiac Myocyte Contractility in Silico (CellML model, repository Biosimulant/models).

Publication: PMID 12972422

This CellML version of the Saucerman and McCulloch 2003 model is a translation of Jeff Saucerman's original MATLAB code. It doesn't run in COR due to the presence of differential algebraic equations (DAEs). Use of additional RDF intial condition hints allow this version to run in the head revision of OpenCell using IDA as the solver. Exporting the CellML to MATLAB using OpenCell and then running the MATLAB output also works. It recreates the results of the original published model. Units require further correction and we are continuting to work on this model.
ABSTRACT: The beta-adrenergic signaling pathway regulates cardiac myocyte contractility through a combination of feedforward and feedback mechanisms. We used systems analysis to investigate how the components and topology of this signaling network permit neurohormonal control of excitation-contraction coupling in the rat ventricular myocyte. A kinetic model integrating beta-adrenergic signaling with excitation-contraction coupling was formulated, and each subsystem was validated with independent biochemical and physiological measurements. Model analysis was used to investigate quantitatively the effects of specific molecular perturbations. 3-Fold overexpression of adenylyl cyclase in the model allowed an 85% higher rate of cyclic AMP synthesis than an equivalent overexpression of beta 1-adrenergic receptor, and manipulating the affinity of Gs alpha for adenylyl cyclase was a more potent regulator of cyclic AMP production. The model predicted that less than 40% of adenylyl cyclase molecules may be stimulated under maximal receptor activation, and an experimental protocol is suggested for validating this prediction. The model also predicted that the endogenous heat-stable protein kinase inhibitor may enhance basal cyclic AMP buffering by 68% and increasing the apparent Hill coefficient of protein kinase A activation from 1.0 to 2.0. Finally, phosphorylation of the L-type calcium channel and phospholamban were found sufficient to predict the dominant changes in myocyte contractility, including a 2.6x increase in systolic calcium (inotropy) and a 28% decrease in calcium half-relaxation time (lusitropy). By performing systems analysis, the consequences of molecular perturbations in the beta-adrenergic signaling network may be understood within the context of integrative cellular physiology.
The original paper reference is cited below:
Modeling beta-adrenergic control of cardiac myocyte contractility in silico , Jeffrey J. Saucerman, Laurence L. Brunton, Anushka P. Michailova, and Andrew D. McCulloch, 2003, Journal of Biological Chemistry , 48, 47997-48003. PubMed ID: 12972422